superpathway of ubiquinone biosynthesis

Organism: Saccharomyces cerevisiae S288C
Source: YeastPathways SGD 22.5

Steps:
[hexaprenyl diphosphate biosynthesis]
1. dimethylallyl diphosphate + isopentenyl diphosphate => diphosphate + geranyl diphosphate (EC 2.5.1.1; GPPSYN-RXN)
   enzyme: dimethylallyltransferase, encoded by ERG20 (YJL167W); evidence: experimental, PMID 2681213
2. geranyl diphosphate + isopentenyl diphosphate => diphosphate + (2E,6E)-farnesyl diphosphate (EC 2.5.1.10; FPPSYN-RXN)
   enzyme: ω,E,E-farnesyl diphosphate synthase, encoded by ERG20 (YJL167W); evidence: experimental, PMID 2681213
3. isopentenyl diphosphate + (2E,6E)-farnesyl diphosphate => geranylgeranyl diphosphate + diphosphate (EC 2.5.1.29; FARNESYLTRANSTRANSFERASE-RXN)
   enzyme: farnesyltranstransferase, encoded by BTS1 (YPL069C); evidence: experimental, PMID 7665600
4. isopentenyl diphosphate + geranylgeranyl diphosphate => all-trans-pentaprenyl diphosphate + diphosphate (EC 2.5.1.81; RXN-8813)
5. copper-bound copper ligand [out] => copper-bound copper ligand [in] (RXN3O-9805; location: cytosol to mitochondrial lumen)
   enzyme: mitochondrial copper carrier protein, encoded by PIC2 (YER053C)
[p-hydroxybenzoate biosynthesis]
6. reaction without a stored equation (RXN3O-1116)
7. 4-hydroxyphenylpyruvate + NADH + H+ => (R+)-3-(4-hydroxyphenyl)lactate + NAD+ (EC 1.1.1.110; HYDROXYPHENYLPYRUVATE-REDUCTASE-RXN)
   no enzyme is linked to this step in the database
8. reaction without a stored equation (RXN3O-1118)
9. 4-coumarate + coenzyme A + ATP => (E)-4-coumaroyl-CoA + AMP + diphosphate (EC 6.2.1.12; 4-COUMARATE--COA-LIGASE-RXN)
10. (E)-4-coumaroyl-CoA + coenzyme A + H2O + NAD+ <=> H+ + 4-hydroxybenzoyl-CoA + acetyl-CoA + NADH (RXN3O-1120)
11. chorismate => 4-hydroxybenzoate + pyruvate (EC 4.1.3.40; CHORPYRLY-RXN)
12. reaction without a stored equation (RXN3O-1121)
   follows step 10
[ubiquinol-6 biosynthesis from 4-hydroxybenzoate (eukaryotic)]
13. all-trans-hexaprenyl diphosphate + 4-hydroxybenzoate => 3-hexaprenyl-4-hydroxybenzoate + diphosphate (EC 2.5.1.39; RXN-9003)
   enzyme: para-hydroxybenzoate:hexaprenyl-diphosphate hexaprenyltransferase, encoded by COQ2 (YNR041C); evidence: experimental, PMID 1740455, 20534343, 20592037, 21944752
14. 3-hexaprenyl-4-hydroxybenzoate + oxygen + 2 reduced ferredoxin [iron-sulfur] cluster + 2 H+ => 3-all trans-hexaprenyl-4,5-dihydroxybenzoate + H2O + 2 oxidized ferredoxin [iron-sulfur] cluster (EC 1.14.15; RXN3O-58)
   enzyme: 3-hexaprenyl-4-hydroxybenzoate monooxygenase, encoded by COQ6 (YGR255C); evidence: experimental, PMID 12721307, 20534343, 21944752
15. S-adenosyl-L-methionine + 3,4-dihydroxy-5-all-trans-hexaprenylbenzoate => H+ + S-adenosyl-L-homocysteine + 3-methoxy-4-hydroxy-5-all-trans-hexaprenylbenzoate (EC 2.1.1.114; 2.1.1.114-RXN)
   no enzyme is linked to this step in the database
16. H+ + 3-all trans-hexaprenyl-4-hydroxy-5-methoxybenzoate => 2-all trans-hexaprenyl-6-methoxyphenol + CO2 (EC 4.1.1; RXN3O-73)
   no enzyme is linked to this step in the database
17. 2-all trans-hexaprenyl-6-methoxyphenol + oxygen + NADPH + H+ => 2-methoxy-6-all trans-hexaprenyl-1,4-benzoquinol + H2O + NADP+ (EC 1.14.13; RXN3O-12)
   no enzyme is linked to this step in the database
18. S-adenosyl-L-methionine + 2-methoxy-6-all trans-hexaprenyl-1,4-benzoquinol => H+ + 6-methoxy-3-methyl-2-all-trans-hexaprenyl-1,4-benzoquinol + S-adenosyl-L-homocysteine (EC 2.1.1.201; RXN3O-54)
   enzyme: 2-hexaprenyl-6-methoxy-1,4-benzoquinol methyltransferase, encoded by COQ5 (YML110C); evidence: experimental, PMID 9083049
19. 6-methoxy-3-methyl-2-all-trans-hexaprenyl-1,4-benzoquinol + oxygen + a reduced two electron carrier => 3-demethylubiquinol-6 + H2O + an oxidized electron carrier (EC 1.14.99.60; RXN3O-75)
   enzyme: 5-demethoxyubiquinol hydroxylase, encoded by COQ7 (YOR125C); evidence: experimental, PMID 16624818
20. S-adenosyl-L-methionine + 3-demethylubiquinol-6 => H+ + ubiquinol-6 + S-adenosyl-L-homocysteine (EC 2.1.1.64; RXN3O-102)
   enzyme: S-adenosyl-L-methionine:2-hexaprenyl-3-methyl-5-hydroxy-6-methoxy-1,4-benzoquinol O-methyltransferase, encoded by COQ3 (YOL096C); evidence: experimental, PMID 10419476

Genes (9): ERG20, BTS1, PIC2, COQ2, COQ6, COQ5, CAT5, COQ3, COQ1

Identifier: PWY3O-862
Synonyms: coenzyme Q biosynthesis
Pathway class: Pathways
Sub-pathways: p-hydroxybenzoate biosynthesis; hexaprenyl diphosphate biosynthesis; ubiquinol-6 biosynthesis from 4-hydroxybenzoate (eukaryotic)
References: PMID 17482885, 27060254, 19531029, 20592037, 27693056

Summary:
Ubiquinone (Coenzyme Q; CoQ) is a lipophilic, redox-active molecule present in cell membranes. For its ability to sustain continuous oxidation-reduction cycles, ubiquinone functions as both a membrane antioxidant and an electron carrier in many cellular pathways. In the electron transport chain, it transfers electrons from complex I and complex II to complex III. Ubiquinone is composed of a quinone core and a polyisoprenoid tail whose chain length varies according to species. The principal ubiquinone in S. cerevisiae has six subunits (CoQ6), whereas mice and humans have nine (CoQ9) and ten (CoQ10) subunits, respectively.

In yeast, the polyisoprenoid tail of ubiquinone derives from the two main products of the mevalonate pathway: dimethylallyl-pyrophosphate (DPP) and isopentenyl-pyrophosphate (IPP). The condensation of DPP with one or more units of IPP produces short-chain polyprenyl diphosphates, such as farnesyl-PP (FPP) and geranylgeranyl-PP (GGPP), which serve as precursors for many primary metabolites. In the CoQ biosynthetic pathway, these short-chain molecules are further extended by long-chain polyprenyl diphosphate synthases. S. cerevisiae Coq1p (hexaprenyl pyrophosphate synthase) extends the isoprenoid subunit length of FPP or GGPP to six subunits, forming the hexaprenyl precursor to the polyprenyl tail of CoQ6. 

S. cerevisiae derives the quinone component of ubiquinone from either para-aminobenzoic acid (pABA) or 4-hydroxybenzoate (4-HB). While it is known that pABA synthesis from chorismate occurs via Abz1p and Abz2p in S. cerevisiae, the pathway of 4-HB synthesis is not fully characterized in this organism. It has been proposed that S. cerevisiae possesses a three-step pathway that converts tyrosine to 4-HB. This takes place through the following reactions: 1) deamination of tyrosine to 4-hydroxyphenylpyruvate (4-HPP) by Aro8p and Aro9p, 2) conversion of 4-HPP to 4-hydroxybenzaldehyde (4-Hbz) by an unknown enzyme, and 3) oxidation of 4-Hbz to 4-HB by Hfd1p. 

To synthesize CoQ6 in yeast, 4-HB is condensed with hexaprenyl-diphosphate via Coq2p to form 3-hexaprenyl-4-hydroxybenzoate. This molecule then undergoes a series of methylation, decarboxylation, and hydroxylation reactions in a pathway involving enzymes encoded by COQ genes. Of all the COQ genes known to be important for the biosynthesis of ubiquinone, several members (e.g. COQ4 and COQ9) have yet to be assigned a specific role in the pathway.

References: [PMID 27060254][PMID 19531029][PMID 20592037][PMID 27693056]
